Ortholog: MFS transporter, MCT family, solute carrier family 16 (monocarboxylic acid transporters), member 10
KEGG ortholog K08187
Symbol: SLC16A10

## Pathways
- Hormone signaling (map04081)
- map04900 (map04900)
- Thyroid hormone signaling pathway (map04919)
- Protein digestion and absorption (map04974)

## Functional classification
- KEGG Orthology (KO) > Brite Hierarchies > Protein families: signaling and cellular processes > Transporters
- Transporters > Solute carrier family (SLC) > SLC16: Monocarboxylate transporter
- Transporters > Major facilitator superfamily (MFS) > Organic acid transporters > Monocarboxylate transporter (MCT) family

## Genes in model organisms
- Homo sapiens (human): SLC16A10
- Mus musculus (house mouse): Slc16a10
- Drosophila melanogaster (fruit fly): kar
- Rattus norvegicus (rat): Slc16a10
- Danio rerio (zebrafish): slc16a10

## Cross-references
- TC: 2.A.1.13

## References
- Kim DK et al. The human T-type amino acid transporter-1: characterization, gene organization, and chromosomal location. Genomics 79:95-103 (2002) doi:10.1006/geno.2001.6678
- Broer S. Amino acid transport across mammalian intestinal and renal epithelia. Physiol Rev 88:249-86 (2008) doi:10.1152/physrev.00018.2006
